Curated chemical-gene interactions, Comparative Toxicogenomics Database
Organism: Homo sapiens

The compound results in increased expression of mRNA:
- ALDH5A1, ATF3, ATM, BACH1, BAG3, BIRC5, BNIP3, BNIP3L, CANX, CBFB, CDC25C, CDC27, CDK19, CDK2, CDKN1B, CTH, CYB5R1, DDIT3, DDIT4, DEDD2, DNAJB1, DNAJB4, DNAJB6, DNAJC3, E2F1, E2F3, EGLN1, ENO1, FAM162A, FOXO3, GCLM, GPR146, GPT2, GSR, GTF3C2, HBP1, HILPDA, HIPK1, HMOX1, HRK, HSP90AB1, HSPA1A, HSPA1B, HSPA4, HSPA4L, HSPB1, HSPD1, HSPH1, ID2, IKBKE, IRF2BP2, JUND, KDM3A, MDM2, MOB1A, NADK, NF1, NR1D2, P4HB, PDCD4, PFKFB3, PFKFB4, PGK1, PHTF2, PIAS1, PIK3IP1, PMAIP1, PRKACB, PRKDC, RELB, SAMTOR, SELENOW, SESN2, SLC16A1, SLC16A6, SLC1A4, SLC38A2, SLC39A14, SLC39A9, SLC3A2, SLC43A1, SLC7A1, SLC7A11, TAGAP, TFRC, TNFRSF10B, TNFRSF1A, TNFSF8, TRIB3, TXNRD1, VEGFA, VHL, ZNF302 (PMID 16357179)
- MT1E, MT1F, MT1G, MT1H, MT1HL1, MT1L, MT1X, MT2A, RNF19B, SLC30A1 (PMID 15867382)

The compound results in decreased expression of mRNA:
- AGL, ALDH6A1, ARHGAP17, ATR, CASP3, CCNJ, CDC16, CDC5L, CDCA2, CUL3, DAPK3, DFFB, DHCR7, HBEGF, ELP1, FADD, FAIM, FASN, GLS, HLTF, MYD88, NISCH, PDCD11, PDCD5, PRKCD, PRKD2, PTRH2, RB1, RCBTB2, SMARCA4, SMARCA5, TNFAIP8, TNFRSF17, TNIP2, ZNF200 (PMID 16357179)

The compound results in increased expression of protein:
- HIF1A (PMID 16357179)

The compound affects the expression of mRNA:
- SLC39A10 (PMID 16357179)

Interactions in context:
- [Zinc Acetate co-treated with the compound] results in decreased expression of AGL mRNA (PMID 16357179)
- the compound inhibits the reaction [Zinc Acetate results in increased expression of ALDH5A1 mRNA] (PMID 16357179)
- Zinc Acetate inhibits the reaction [the compound results in decreased expression of ALDH6A1 mRNA] (PMID 16357179)
- [Zinc Acetate co-treated with the compound] results in decreased expression of ARHGAP17 mRNA (PMID 16357179)
- the compound promotes the reaction [Zinc Acetate results in increased expression of ATF3 mRNA] (PMID 16357179)
- the compound affects the reaction [Zinc Acetate results in increased expression of ATM mRNA] (PMID 16357179)
- [Zinc Acetate co-treated with the compound] results in decreased expression of ATR mRNA (PMID 16357179)
- [Zinc Acetate co-treated with the compound] results in increased expression of BACH1 mRNA (PMID 16357179)
- the compound promotes the reaction [Zinc Acetate results in increased expression of BAG3 mRNA] (PMID 16357179)
- [Ascorbic Acid co-treated with Zinc Acetate co-treated with the compound] results in decreased expression of BBC3 protein (PMID 20530418)
- benzyloxycarbonylleucyl-leucyl-leucine aldehyde inhibits the reaction [[Ascorbic Acid co-treated with Zinc Acetate co-treated with the compound] results in decreased expression of BBC3 protein] (PMID 20530418)
- the compound affects the reaction [Zinc Acetate results in increased expression of BIRC5 mRNA] (PMID 16357179)
- [Zinc Acetate co-treated with the compound] results in increased expression of BNIP3 mRNA (PMID 16357179)
- [Zinc Acetate co-treated with the compound] results in increased expression of BNIP3L mRNA (PMID 16357179)
- [Zinc Acetate co-treated with the compound] affects the expression of CANX mRNA (PMID 16357179)
- [Zinc Acetate co-treated with the compound] results in decreased expression of CASP3 mRNA (PMID 16357179)
- [Zinc Acetate co-treated with the compound] affects the expression of CBFB mRNA (PMID 16357179)
- [Zinc Acetate co-treated with the compound] results in decreased expression of CCNJ mRNA (PMID 16357179)
- [Zinc Acetate co-treated with the compound] results in decreased expression of CDC16 mRNA (PMID 16357179)
- [Zinc Acetate co-treated with the compound] results in increased expression of CDC25C mRNA (PMID 16357179)
- [Zinc Acetate co-treated with the compound] affects the expression of CDC27 mRNA (PMID 16357179)
- [Zinc Acetate co-treated with the compound] results in decreased expression of CDC5L mRNA (PMID 16357179)
- [Zinc Acetate co-treated with the compound] results in decreased expression of CDCA2 mRNA (PMID 16357179)
- the compound inhibits the reaction [Zinc Acetate results in increased expression of CDK2 mRNA] (PMID 16357179)
- [Ascorbic Acid co-treated with Zinc Acetate co-treated with the compound] results in decreased expression of CDKN1A mRNA (PMID 20530418)
- nutlin 3 inhibits the reaction [[Ascorbic Acid co-treated with Zinc Acetate co-treated with the compound] results in decreased expression of CDKN1A mRNA] (PMID 20530418)
- [Zinc Acetate co-treated with the compound] results in increased expression of CDKN1B mRNA (PMID 16357179)
- [Zinc Acetate co-treated with the compound] results in increased expression of CTH mRNA (PMID 16357179)
- [Zinc Acetate co-treated with the compound] results in decreased expression of CUL3 mRNA (PMID 16357179)
- [Zinc Acetate co-treated with the compound] results in increased expression of CYB5R1 mRNA (PMID 16357179)
- the compound affects the reaction [Zinc Acetate results in increased expression of DAPK3 mRNA] (PMID 16357179)
- the compound affects the reaction [Zinc Acetate results in increased expression of DDIT3 mRNA] (PMID 16357179)
- the compound promotes the reaction [Zinc Acetate results in increased expression of DDIT4 mRNA] (PMID 16357179)
- Zinc Acetate promotes the reaction [the compound results in increased expression of DDIT4 mRNA] (PMID 16357179)
- the compound affects the reaction [Zinc Acetate results in increased expression of DEDD2 mRNA] (PMID 16357179)
- [Zinc Acetate co-treated with the compound] results in decreased expression of DFFB mRNA (PMID 16357179)
- the compound inhibits the reaction [Zinc Acetate results in decreased expression of DNAJB1 mRNA] (PMID 16357179)
- [Zinc Acetate co-treated with the compound] results in increased expression of DNAJB4 mRNA (PMID 16357179)
- [Zinc Acetate co-treated with the compound] results in increased expression of DNAJB6 mRNA (PMID 16357179)
- the compound inhibits the reaction [Zinc Acetate results in increased expression of DNAJC3 mRNA] (PMID 16357179)
- [Zinc Acetate co-treated with the compound] results in increased expression of E2F1 mRNA (PMID 16357179)
- [Zinc Acetate co-treated with the compound] results in increased expression of E2F3 mRNA (PMID 16357179)
- [Zinc Acetate co-treated with the compound] results in increased expression of EGLN1 mRNA (PMID 16357179)
- [Zinc Acetate co-treated with the compound] results in decreased expression of ELP1 mRNA (PMID 16357179)
- [Zinc Acetate co-treated with the compound] results in decreased expression of FADD mRNA (PMID 16357179)
- [Zinc Acetate co-treated with the compound] results in decreased expression of FAIM mRNA (PMID 16357179)
- [Zinc Acetate co-treated with the compound] results in increased expression of FAM162A mRNA (PMID 16357179)
- [Zinc Acetate co-treated with the compound] results in increased expression of FOXO3 mRNA (PMID 16357179)
- [Zinc Acetate co-treated with the compound] results in increased expression of GCLM mRNA (PMID 16357179)
- [Zinc Acetate co-treated with the compound] results in decreased expression of GLS mRNA (PMID 16357179)
- [Ascorbic Acid co-treated with Zinc Acetate co-treated with the compound] results in decreased expression of GPX1 mRNA (PMID 20530418)
- nutlin 3 inhibits the reaction [[Ascorbic Acid co-treated with Zinc Acetate co-treated with the compound] results in decreased expression of GPX1 mRNA] (PMID 20530418)
- [Zinc Acetate co-treated with the compound] results in increased expression of GSR mRNA (PMID 16357179)
- [Zinc Acetate co-treated with the compound] results in increased expression of HBP1 mRNA (PMID 16357179)
- [the compound co-treated with Zinc Acetate] results in increased expression of HIF1A protein (PMID 16357179)
- [Zinc Acetate co-treated with the compound] results in increased expression of HILPDA mRNA (PMID 16357179)
- the compound affects the reaction [Zinc Acetate results in increased expression of HIPK1 mRNA] (PMID 16357179)
- [Zinc Acetate co-treated with the compound] results in decreased expression of HLTF mRNA (PMID 16357179)
- [the compound co-treated with Zinc Acetate] results in increased expression of HMOX1 protein (PMID 16357179)
- the compound promotes the reaction [Zinc Acetate results in increased expression of HMOX1 mRNA] (PMID 16357179)
- [Zinc Acetate co-treated with the compound] results in increased expression of HRK mRNA (PMID 16357179)
- [Zinc Acetate co-treated with the compound] results in increased expression of HSP90AB1 mRNA (PMID 16357179)
- the compound promotes the reaction [Zinc Acetate results in increased expression of HSPA1A mRNA] (PMID 16357179)
- Zinc Acetate promotes the reaction [the compound results in increased expression of HSPA1A mRNA] (PMID 16357179)
- the compound promotes the reaction [Zinc Acetate results in increased expression of HSPA1B mRNA] (PMID 16357179)
- Zinc Acetate promotes the reaction [the compound results in increased expression of HSPA1B mRNA] (PMID 16357179)
- [Zinc Acetate co-treated with the compound] results in increased expression of HSPA4 mRNA (PMID 16357179)
- [Zinc Acetate co-treated with the compound] results in increased expression of HSPA4L mRNA (PMID 16357179)
- the compound affects the reaction [Zinc Acetate results in increased expression of HSPB1 mRNA] (PMID 16357179)
- the compound promotes the reaction [Zinc Acetate results in increased expression of HSPD1 mRNA] (PMID 16357179)
- the compound affects the reaction [Zinc Acetate results in increased expression of HSPH1 mRNA] (PMID 16357179)
- [Zinc Acetate co-treated with the compound] results in increased expression of ID2 mRNA (PMID 16357179)
- [Zinc Acetate co-treated with the compound] results in increased expression of IKBKE mRNA (PMID 16357179)
- [Zinc Acetate co-treated with the compound] results in increased expression of IRF2BP2 mRNA (PMID 16357179)
- [Zinc Acetate co-treated with the compound] results in increased expression of JUND mRNA (PMID 16357179)
- the compound affects the reaction [Zinc Acetate results in increased expression of MDM2 mRNA] (PMID 16357179)
- the compound affects the reaction [Zinc Acetate results in increased expression of MOB1A mRNA] (PMID 16357179)
- [Zinc co-treated with the compound] results in increased expression of MT1A mRNA (PMID 15867382)
- [Zinc Acetate co-treated with the compound] results in increased expression of MT1E mRNA (PMID 16357179)
- the compound affects the reaction [Zinc Acetate results in increased expression of MT1F mRNA] (PMID 16357179)
- Zinc Acetate affects the reaction [the compound results in increased expression of MT1F mRNA] (PMID 16357179)
- the compound promotes the reaction [Zinc Acetate results in increased expression of MT1G mRNA] (PMID 16357179)
- the compound promotes the reaction [Zinc Acetate results in increased expression of MT1H mRNA] (PMID 16357179)
- the compound promotes the reaction [Zinc Acetate results in increased expression of MT1HL1 mRNA] (PMID 16357179)
- the compound promotes the reaction [Zinc Acetate results in increased expression of MT1X mRNA] (PMID 16357179)
- Zinc Acetate promotes the reaction [the compound results in increased expression of MT1X mRNA] (PMID 16357179)
- the compound promotes the reaction [Zinc Acetate results in increased expression of MT2A mRNA] (PMID 16357179)
- [Zinc Acetate co-treated with the compound] results in decreased expression of MYD88 mRNA (PMID 16357179)
- [Zinc Acetate co-treated with the compound] results in increased expression of NADK mRNA (PMID 16357179)
- [Zinc Acetate co-treated with the compound] results in increased expression of NF1 mRNA (PMID 16357179)
- the compound affects the reaction [Zinc Acetate results in increased expression of NR1D2 mRNA] (PMID 16357179)
- the compound affects the reaction [Zinc Acetate results in increased expression of P4HB mRNA] (PMID 16357179)
- [Zinc Acetate co-treated with the compound] results in increased expression of PDCD4 mRNA (PMID 16357179)
- [Zinc Acetate co-treated with the compound] results in decreased expression of PDCD5 mRNA (PMID 16357179)
- [Zinc Acetate co-treated with the compound] results in increased expression of PFKFB3 mRNA (PMID 16357179)
- [Zinc Acetate co-treated with the compound] results in increased expression of PFKFB4 mRNA (PMID 16357179)
- the compound affects the reaction [Zinc Acetate results in increased expression of PGK1 mRNA] (PMID 16357179)
- the compound affects the reaction [Zinc Acetate results in increased expression of PHTF2 mRNA] (PMID 16357179)
- the compound affects the reaction [Zinc Acetate results in increased expression of PIAS1 mRNA] (PMID 16357179)
- [Zinc Acetate co-treated with the compound] results in increased expression of PIK3IP1 mRNA (PMID 16357179)
- [Zinc Acetate co-treated with the compound] results in increased expression of PMAIP1 mRNA (PMID 16357179)
- [Zinc Acetate co-treated with the compound] results in increased expression of PRKACB mRNA (PMID 16357179)
- [Zinc Acetate co-treated with the compound] results in decreased expression of PTRH2 mRNA (PMID 16357179)
- [Zinc Acetate co-treated with the compound] results in decreased expression of RB1 mRNA (PMID 16357179)
- [Zinc Acetate co-treated with the compound] results in decreased expression of RCBTB2 mRNA (PMID 16357179)
- [Zinc Acetate co-treated with the compound] results in increased expression of RELB mRNA (PMID 16357179)
- [Zinc Acetate co-treated with the compound] results in increased expression of SAMTOR mRNA (PMID 16357179)
- [Zinc Acetate co-treated with the compound] results in increased expression of SELENOW mRNA (PMID 16357179)
- [Ascorbic Acid co-treated with Zinc Acetate co-treated with the compound] results in decreased expression of SESN2 mRNA (PMID 20530418)
- nutlin 3 inhibits the reaction [[Ascorbic Acid co-treated with Zinc Acetate co-treated with the compound] results in decreased expression of SESN2 mRNA] (PMID 20530418)
- [Zinc Acetate co-treated with the compound] results in increased expression of SESN2 mRNA (PMID 16357179)
- the compound affects the reaction [Zinc Acetate results in increased expression of SLC16A1 mRNA] (PMID 16357179)
- [Zinc Acetate co-treated with the compound] results in increased expression of SLC16A6 mRNA (PMID 16357179)
- the compound affects the reaction [Zinc Acetate results in increased expression of SLC1A4 mRNA] (PMID 16357179)
- the compound affects the reaction [Zinc Acetate results in increased expression of SLC30A1 mRNA] (PMID 16357179)
- Zinc Acetate affects the reaction [the compound results in increased expression of SLC30A1 mRNA] (PMID 16357179)
- [Zinc co-treated with the compound] results in increased expression of SLC30A1 mRNA (PMID 15867382)
- the compound affects the reaction [Zinc Acetate results in increased expression of SLC38A2 mRNA] (PMID 16357179)
- Zinc Acetate affects the reaction [the compound results in increased expression of SLC38A2 mRNA] (PMID 16357179)
- [Zinc Acetate co-treated with the compound] affects the expression of SLC39A10 mRNA (PMID 16357179)
- [Zinc Acetate co-treated with the compound] affects the expression of SLC39A14 mRNA (PMID 16357179)
- [Zinc Acetate co-treated with the compound] results in increased expression of SLC39A9 mRNA (PMID 16357179)
- [Zinc Acetate co-treated with the compound] affects the expression of SLC3A2 mRNA (PMID 16357179)
- [Zinc Acetate co-treated with the compound] results in increased expression of SLC43A1 mRNA (PMID 16357179)
- [Zinc Acetate co-treated with the compound] affects the expression of SLC7A1 mRNA (PMID 16357179)
- [Zinc Acetate co-treated with the compound] affects the expression of SLC7A11 mRNA (PMID 16357179)
- [Zinc Acetate co-treated with the compound] results in decreased expression of SMARCA4 mRNA (PMID 16357179)
- [Zinc Acetate co-treated with the compound] results in decreased expression of SMARCA5 mRNA (PMID 16357179)
- [Zinc Acetate co-treated with the compound] results in increased expression of TAGAP mRNA (PMID 16357179)
- the compound affects the reaction [Zinc Acetate results in increased expression of TFRC mRNA] (PMID 16357179)
- [Zinc Acetate co-treated with the compound] results in decreased expression of TNFAIP8 mRNA (PMID 16357179)
- [Zinc Acetate co-treated with the compound] results in increased expression of TNFRSF10B mRNA (PMID 16357179)
- [Zinc Acetate co-treated with the compound] results in decreased expression of TNFRSF17 mRNA (PMID 16357179)
- [Zinc Acetate co-treated with the compound] results in increased expression of TNFRSF1A mRNA (PMID 16357179)
- the compound inhibits the reaction [Zinc Acetate results in increased expression of TNFSF8 mRNA] (PMID 16357179)
- Acetylcysteine inhibits the reaction [[Ascorbic Acid co-treated with Zinc Acetate co-treated with the compound] results in decreased expression of TP53 protein] (PMID 20530418)
- [Ascorbic Acid co-treated with Zinc Acetate co-treated with the compound] results in decreased expression of TP53 protein (PMID 20530418)
- benzyloxycarbonylleucyl-leucyl-leucine aldehyde inhibits the reaction [[Ascorbic Acid co-treated with Zinc Acetate co-treated with the compound] results in decreased expression of TP53 protein] (PMID 20530418)
- nutlin 3 inhibits the reaction [[Ascorbic Acid co-treated with Zinc Acetate co-treated with the compound] results in decreased expression of TP53 protein] (PMID 20530418)
- [Zinc Acetate co-treated with the compound] results in increased expression of TRIB3 mRNA (PMID 16357179)
- [Zinc Acetate co-treated with the compound] results in increased expression of TXNRD1 mRNA (PMID 16357179)
- [Zinc Acetate co-treated with the compound] affects the expression of VEGFA mRNA (PMID 16357179)
- the compound inhibits the reaction [Zinc Acetate results in increased expression of VHL mRNA] (PMID 16357179)

Compound: motexafin gadolinium (MeSH C437683)
